Receptor: HHIP
Organism: Homo sapiens
Protein name: Hedgehog-interacting protein

Ligands in cell-cell communication lists:
1. IHH (Indian hedgehog protein): listed by Baccin 2019 (via LIANA), CellPhoneDB v5, CellTalkDB, Cellinker (via LIANA), ConnectomeDB2025, EMBRACE (via LIANA), HPMR (via LIANA), LIANA consensus, LRdb, NicheNet v1, NicheNet v2, OmniPath ligrecextra, Ramilowski 2015, connectomeDB2020, iTALK; Signaling by Indian hedgehog; ligand-ligand; inhibitory; secreted ligand; inferred from the human pair; literature supported; stimulation; PMID 10050855, 11435703
2. SHH (Sonic hedgehog protein): listed by Baccin 2019 (via LIANA), CellPhoneDB v5, CellTalkDB, Cellinker (via LIANA), ConnectomeDB2025, EMBRACE (via LIANA), LIANA consensus, LRdb, NicheNet v1, NicheNet v2, OmniPath ligrecextra, Ramilowski 2015, Raredon 2019, connectomeDB2020, iTALK; Signaling by Sonic hedgehog; ligand-ligand; inhibitory; secreted ligand; inferred from the human pair; literature supported; stimulation; SHH; PMID 10050855, 19561611, 19561609
3. DHH (Desert hedgehog protein): listed by Baccin 2019 (via LIANA), CellPhoneDB v5, CellTalkDB, Cellinker (via LIANA), ConnectomeDB2025, EMBRACE (via LIANA), LIANA consensus, LRdb, NicheNet v1, NicheNet v2, OmniPath ligrecextra, Ramilowski 2015, connectomeDB2020, iTALK; Signaling by Desert hedgehog; ligand-ligand; inhibitory; secreted ligand; inferred from the human pair; literature supported; stimulation; PMID 10050855, 19561611, 11435703, 19561609